Organism: Homo sapiens
Source: miRTarBase
Content: experimentally tested microRNA to target interactions; genes are those of the organism named

Repressed targets with strong evidence (15):
- ATF3 (activating transcription factor 3): qRT-PCR, Western blot; PMID 25150595
- BTG2 (BTG anti-proliferation factor 2): Luciferase reporter assay, qRT-PCR, Western blot; PMID 26394836
- CHL1 (cell adhesion molecule L1 like): Flow, Luciferase reporter assay, qRT-PCR, Western blot; PMID 24288179
- CREB5 (cAMP responsive element binding protein 5): Luciferase reporter assay, Microarray, qRT-PCR, Western blot (site UGUCUUGGAGAACAGAUAAGCUU, AAAAUCUUAUGCACAAUAAGCUC); PMID 26978739
- FTX (FTX transcript, XIST regulator): Luciferase reporter assay, qRT-PCR, Western blotting (site UGAAAUAUAGGUGACAUAAGCUC); PMID 33389283
- ILF3 (interleukin enhancer binding factor 3): , Luciferase reporter assay, qRT-PCR, Western blot; PMID 27735951
- OLR1 (oxidized low density lipoprotein receptor 1): Luciferase reporter assay; PMID 26932825
- PDCD4 (programmed cell death 4): Luciferase reporter assay, Western blotting, qRT-PCR, Immunoprecipitaion (IP) (site GUGGAAUAUUCU--AAUAAGCUA); PMID 35640631
- RB1 (RB transcriptional corepressor 1): Luciferase reporter assay; PMID 27036041
- RBPJ (recombination signal binding protein for immunoglobulin kappa J region): Luciferase reporter assay, qRT-PCR, Western blotting (site ACUCACUUCUCUCUUAUAAGCUA); PMID 33389283
- RECK (reversion inducing cysteine rich protein with kazal motifs): Luciferase reporter assay, qRT-PCR, Western blot; PMID 27757042
- SMAD3 (SMAD family member 3): Luciferase reporter assay; PMID 27054113
- SMAD7 (SMAD family member 7): Luciferase reporter assay, qRT-PCR, Western blot; PMID 27192628
- STAT3 (signal transducer and activator of transcription 3): Luciferase reporter assay, Western blotting, Immunohistochemistry (IHC), qRT-PCR (site UCAGUACAUAAUAAGCUUAAC); PMID 31520555
- TGFBR2 (transforming growth factor beta receptor 2): Luciferase reporter assay, qRT-PCR, Western blot; PMID 19398468

Weak evidence from CLASH, PMID 23622248 (2):
KIAA1671, CD163L1

Weak evidence from HITS-CLIP, PMID 19536157 (2):
- KLK2 (kallikrein related peptidase 2)
- ATF7IP (activating transcription factor 7 interacting protein)

Weak evidence from HITS-CLIP, PMID 23313552 (3):
PLEKHA8 C8orf17 RAB22A

Weak evidence from HITS-CLIP, PMID 23824327 (6):
TCEANC2, FGF12, SPRY4, ITGB8, PER2, WEE2

Weak evidence from HITS-CLIP, PMID 27418678 (1):
- EPM2AIP1 (EPM2A interacting protein 1)

Weak evidence from PAR-CLIP, PMID 20371350 (2):
FOXO3 GRPEL2

Weak evidence from PAR-CLIP, PMID 21572407 (4):
- ZNF678 (zinc finger protein 678)
- RNF6 (ring finger protein 6)
- E2F3 (E2F transcription factor 3)
- TMEM170A (transmembrane protein 170A)

Weak evidence from PAR-CLIP, PMID 22012620 (5):
GP5, PATE2, FRS2, ORC4, IKBKE-AS1

Weak evidence from PAR-CLIP, PMID 22100165 (2):
ERP44 PLEKHA2

Weak evidence from PAR-CLIP, PMID 23446348 (11):
UQCRB RPRD2 PURG FBXL13 DDX55 COX20 EIF1AX ZNF460 HIC2 MBNL1 KLHL15

Weak evidence from PAR-CLIP, PMID 23592263 (9):
- PTPN14 (protein tyrosine phosphatase non-receptor type 14)
- TIMCC (TIM double twin CX3C motif chaperone)
- RNF185 (ring finger protein 185)
- PITHD1 (PITH domain containing 1)
- SETD1B (SET domain containing 1B, histone lysine methyltransferase)
- CCDC9B (coiled-coil domain containing 9B)
- FOXN2 (forkhead box N2)
- CBX4 (chromobox 4)
- GID4 (GID complex subunit 4 homolog)

Weak evidence from PAR-CLIP, PMID 24398324 (1):
- AGO2 (argonaute RISC catalytic component 2)

Weak evidence from PAR-CLIP, PMID 26701625 (2):
DCAF11, PRR14L

Weak evidence from PAR-CLIP, PMID 27292025 (3):
FDXACB1, KANSL3, RDH11

Weak evidence from qRT-PCR, PMID 26498065 (1):
TGFB1

microRNA: hsa-miR-590-5p
